DAPK3 (Homo sapiens): relations recorded in HumanCyc
The pairs below are inferred automatically from reactions and complexes. Any citations are for those, not for the pair itself.

DAPK3 catalyses a step that follows the step catalysed by OGA [PMID 11788610].